Regulon: SdaR regulon
Organism: Citrobacter koseri ATCC BAA-895
Source: RegPrecise 3
Regulator type: Transcription factor
Regulation mode: activator
Size: 9 genes in 4 operons
Method: comparative genomics reconstruction; positions are relative to the first gene's start codon
Biological process: Glucarate utilization; Galactarate utilization
Effector: Glycerate
Regulator family: SdaR
Regulator locus tag: CKO_03205
Regulog: SdaR - Enterobacteriales

Regulated operons:
Operon garL-garR-garK
  Site: CGTTGTGCAAATGCTCAAAA at -203 (score 5.6)
  garL (CKO_04523): 2-dehydro-3-deoxyglucarate aldolase (EC 4.1.2.20)
  garR (CKO_04522): 2-hydroxy-3-oxopropionate reductase (EC 1.1.1.60)
  garK (CKO_04521): Glycerate kinase (EC 2.7.1.31)
Operon gudP-gudX-gudD-garK
  Site: CATCAGGCATTTGCCCTAAA at -388 (score 4.9)
  gudP (CKO_04143): D-glucarate permease, MFS family
  gudX (CKO_04142): Glucarate dehydratase related protein (EC 4.2.1.-)
  gudD (CKO_04141): Glucarate dehydratase (EC 4.2.1.40)
  garK (CKO_04140): Glycerate kinase (EC 2.7.1.31)
Operon sdaR
  Site: GTTTGTGCAGATGCACAATG at -17 (score 5.1)
  sdaR (CKO_03205): Glycerate-responsive transcriptional regulator for hexarate utilization, SdaR family
Operon garD
  Site: TTTTGAGCATTTGCACAACG at -223 (score 5.6)
  garD (CKO_04527): D-galactarate dehydratase (EC 4.2.1.42)
